# VASP (vasodilator stimulated phosphoprotein)

Organism: Homo sapiens
Source: PhosphoSitePlus regulatory sites

Modified sites with a known effect (6):
- S157 phosphorylation: EHIERRVsNAGGPPA | function: activity, induced; molecular association, regulation; intracellular localization; protein conformation | process: carcinogenesis, induced; carcinogenesis, inhibited; cell motility, induced; cell motility, inhibited; cell adhesion, altered; cytoskeletal reorganization; transcription, inhibited; cell growth, altered | protein binding: VASP (induced); Vinculin (induced); SPTAN1 (disrupted); CRKL (disrupted) | PMID 11919161; 14679200; 15178555; 18195108; 18637808; 20463151; 23846685; 25759389; 25961942; 26336132; 27620165; 33737052; 33755220; 37335130; 37689827; 37890607
- S239 phosphorylation: GAKLRKVsKQEEASG | function: molecular association, regulation; intracellular localization; activity, inhibited; enzymatic activity, induced | process: carcinogenesis, inhibited; cell motility, altered; cell motility, inhibited; cell adhesion, altered; cytoskeletal reorganization; transcription, inhibited; cell growth, altered | protein binding: MYO1C (disrupted); ACTR3B (disrupted); MYO5A (disrupted); Arp3 (disrupted); MYO1B (disrupted); ARP2 (disrupted); ACTG1 (disrupted) | PMID 14679200; 15178555; 17684063; 18637808; 19798690; 20463151; 20483741; 32209483; 37019383; 37335130
- K240 ubiquitylation: AKLRKVSkQEEASGG | function: molecular association, regulation; intracellular localization | process: cytoskeletal reorganization | protein binding: ACTB (disrupted) | note: reduces enrichment at filopodial tips and lamellipodia;  enhances actin ruffling during cell spreading; impaired ability to accelerate actin filament elongation, decreased actin filament binding and bundling, enhances actin ruffling during cell spreading;  does not alter barbed end binding or anti-capping activity;  also impairs ability to accelerate actin filament elongation;  does not disrupt trtramerization; impairs actin bundling and binding | PMID 37503134; 38277158
- T278 phosphorylation: LARRRKAtQVGEKTP | process: carcinogenesis, altered; cell motility, altered; cytoskeletal reorganization; transcription, inhibited | PMID 14679200; 17082196; 18637808; 21423205
- K286 ubiquitylation: QVGEKTPkDESANQE | function: molecular association, regulation; intracellular localization | process: cytoskeletal reorganization | protein binding: ACTB (disrupted) | note: reduces enrichment at filopodial tips and lamellipodia;  enhances actin ruffling during cell spreading; impaired ability to accelerate actin filament elongation, decreased actin filament binding and bundling, enhances actin ruffling during cell spreading;  does not alter barbed end binding or anti-capping activity;  also impairs ability to accelerate actin filament elongation;  does not disrupt trtramerization; impairs actin bundling and binding | PMID 37503134; 38277158
- S322 phosphorylation: TTLPRMKsSSSVTTS | function: intracellular localization | process: cytoskeletal reorganization; cell motility, inhibited | note: Increases Filopodia formation; patients with high expression of PKD2 showed an increase in relapse-freee survival. | PMID 23846685; 26336132

Protein type: Cytoskeletal; Motility/polarity/chemotaxis
UniProt: P50552
